c-3-nonenal (cpd22476) in ModelSEED biochemistry

formula C9H16O, charge 0, mass 140.0; SMILES CCCCC/C=C/CC=O; InChIKey YXEAENVLZOODMT-VOTSOKGWSA-N

Synonyms: (3E)-3-nonenal

MetaCyc C-3-NONENAL

Consumed in:
- O2 + c-3-nonenal => 4-hydroperoxyoctadeca-t-2-nonenal (rxn19312)
- c-3-nonenal <=> (E)-2-nonen-1-al (rxn20290)